Photodynamic therapy induces autophagy-mediated cell death in human colorectal cancer cells via activation of the ROS/JNK signaling pathway
Photodynamic therapy induces autophagy-mediated cell death in human colorectal cancer cells via activation of the ROS/JNK signaling pathway. Changfeng Song, et al. Cell Death Dis. 2020 Oct;11(10):938. PMC7603522, Fig. 8

M-THPC-PDT or VP-PDT treatment results in ROS accumulation, which induced autophagy and apoptosis in CRC cells, through regulating JNK and mTOR pathways. Moreover, NAC, SP600125, or siATG5/siATG7 can inhibit autophagy, which reduces the apoptosis induced by PDT.

Possible Homo sapiens genes, matched automatically to the figure's text: NLRP1, MAPK8, MAPK9, MAPK10
